Organism: Homo sapiens
Source: PhosphoSitePlus regulatory sites

Modified sites with a known effect (8):
- S469 phosphorylation: NYALKMNsPSQSSPG | domain NCOA_u2 | process: transcription, induced | PMID 22158970
- S487 phosphorylation: GQPTSMLsPRHRMSP | domain NCOA_u2 | process: carcinogenesis, induced; cell motility, induced; cell growth, induced; transcription, induced; signaling pathway regulation | note: induces SRC-2/CARM1 signaling | PMID 22158970; 33593309
- S493 phosphorylation: LSPRHRMsPGVAGSP | domain NCOA_u2 | process: transcription, induced | PMID 22158970
- S499 phosphorylation: MSPGVAGsPRIPPSQ | domain NCOA_u2 | process: transcription, induced | PMID 22158970
- K731 sumoylation: PGSEVTIkQEPVSPK | domain DUF4927 | function: molecular association, regulation; intracellular localization | process: transcription, induced | protein binding: AR (induced) | note: AR-dependent transcription | PMID 12060666
- S736 phosphorylation: TIKQEPVsPKKKENA | domain DUF4927 | process: transcription, induced | note: important for EGF-induced transcriptional activation | PMID 11301320
- K780 acetylation: TDPASNTkLIAMKTE | domain DUF4927 | function: activity, inhibited | process: transcription, inhibited; signaling pathway regulation | note: PPAR-gamma inhibition | PMID 31851938
- K788 sumoylation: LIAMKTEkEEMSFEP | domain DUF4927 | function: molecular association, regulation; intracellular localization | process: transcription, induced | protein binding: AR (induced) | note: AR-dependent transcription | PMID 12060666

Protein: NCOA2 (nuclear receptor coactivator 2)
Protein type: Motility/polarity/chemotaxis; Nuclear receptor co-regulator; Transcription, coactivator/corepressor
UniProt: Q15596
